Metabolism of Granulopoiesis
Metabolic Plasticity of Neutrophils: Relevance to Pathogen Responses and Cancer. Thomas Rogers, et al. Trends Cancer. ;7(8):700-713. PMC9270875, F1

Granulopoiesis is a highly regulated differentiation process, leading to the generation of mature neutrophils from hematopoietic stem cells []. Granulocyte colony-stimulating factor (G-CSF) is the major cytokine promoting neutrophil differentiation in the bone marrow and also regulates salvage NAD+synthesis through upregulation of nicotinamide phosphoribosyltransferase (NAMPT) []. This increase in NAD+ production coincides with engagement of oxidative phosphorylation (OXPHOS) as a result of increased oxygen availability. Improved OXPHOS function also occurs due to suppression of pyruvate dehydrogenase kinase (PDK), leading to the conversion of pyruvate to acetyl-CoA by pyruvate dehydrogenase (PDH) []. Regulation of adenylate nucleotides (AMP, ADP, and ATP) in the mitochondria by adenylate kinase-2 (AK2) is also necessary for proper granulopoiesis, wherein mutations in the gene encoding AK2 lead to reticular dysgenesis, a rare genetic disorder resulting in severe combined immunodeficiency []. Autophagy also supports mitochondrial respiration during granulopoiesis []. Emergency granulopoiesis by pathogen-derived byproducts also influences mature neutrophil metabolism through Toll-like receptors (TLRs) to engage the pentose phosphate pathway (PPP) and prime neutrophils for an oxidative burst once they reach the site of infection. In a similar fashion, tumor microenvironment (TME)-derived cytokines, such as G-CSF, chemokine (C-X-C motif) ligand 1/2 (CXCL1/2), or interleukin 17 (IL-17), can not only skew differentiation of hematopoietic cells toward granulocyte precursors and mature neutrophils [], but also promote tissue-specific recruitment to support tumor progression and metastasis [–]. More research is needed to understand whether these TME-derived cytokines manipulate granulopoiesis-related metabolism or metabolically prime mature neutrophils toward an N2, protumor phenotype even before reaching a primary tumor or metastatic sites. Abbreviation: GCSFR, granulocyte colony-stimulating factor receptor.
